Transcription factor: SATB1 (SATB homeobox 1)
Species: Homo sapiens
Database: HTRIdb
Content: experimentally verified transcription factor binding to human genes, grouped by technique and paper

Electrophoretic Mobility Shift Assay, PMID 11937547 (2):
- CD8A (CD8 subunit alpha)
- CD8B (CD8 subunit beta)
